Ligand: Enam
Organism: Mus musculus
Protein name: Enamelin

Receptors in cell-cell communication lists:
Cd63 (CD63 antigen): listed by ConnectomeDB2025, LIANA mouse consensus; inferred from the human pair; PMID 17708745